# dTDP-4-Dehydrorhamnose reductase (dTDP-4-dehydrorhamnose reductase, rfbD, UniProt P37760)

Organism: Escherichia coli K-12
EC: 1.1.1.133

## Function
Involved in dTDP-4-dehydrorhamnose reductase activity. Catalyzes the reduction of dTDP-6-deoxy-L-lyxo-4- hexulose to yield dTDP-L-rhamnose. RmlD uses NADH and NADPH nearly equally well.

## Reactions catalysed
dTDP-4-dehydro-β-L-rhamnose + NADPH + Hydrogen Ion => NADP + dTDP-β-L-rhamnose
dTDP-4-dehydro-β-L-rhamnose + NADPH + Hydrogen Ion => dTDP-6-deoxy-L-mannose + NADP
dTDP-4-dehydro-β-L-rhamnose + NADH + Hydrogen Ion => NADP + TDP-Rhamnose